Enzyme: PIM2 (Pim-2 proto-oncogene, serine/threonine kinase)
Organism: Homo sapiens
Source: iPTMnet

Substrates (phosphorylation sites) (11):
- EIF4B (eukaryotic translation initiation factor 4B): S406 (neXtProt); PMID 17234686
- PIM2 (Pim-2 proto-oncogene, serine/threonine kinase): S204 (neXtProt); T195 (neXtProt); PMID 12869584, 17287340
- BAD (BCL2 associated agonist of cell death): S118 (HPRD); S75 (HPRD); S99 (HPRD); S75 (neXtProt); S118 (SIGNOR); S75 (SIGNOR); S99 (SIGNOR); PMID 10837486, 10949026, 18669648, 18707149, 20166139, 16403219, 19664994, 9381178, 9651683, 12954615, 17476689, 22506047 and 1 more
- MDM2 (MDM2 proto-oncogene): S166 (neXtProt); S186 (neXtProt); PMID 18467333
- MYC (MYC proto-oncogene, bHLH transcription factor): S329 (neXtProt); PMID 18438430
- MAP3K8 (mitogen-activated protein kinase kinase kinase 8): S400 (neXtProt); S413 (neXtProt); PMID 15548703
- CDKN1A (cyclin dependent kinase inhibitor 1A): T145 (neXtProt); T145 (SIGNOR); T145 (UniProt); PMID 20307683, 10753973
- PKM (pyruvate kinase M1/2): T454 (SIGNOR); PMID 24142698
- EIF4EBP1 (eukaryotic translation initiation factor 4E binding protein 1): S65 (neXtProt); PMID 12869584, 16123140
- CDKN1B (cyclin dependent kinase inhibitor 1B): T157 (neXtProt); T198 (neXtProt); PMID 18593906
- TSC2 (TSC complex subunit 2): S1798 (RLIMS-P); PMID 23818547
